Ligand: IL13
Organism: Homo sapiens
Protein name: Interleukin-13

Receptors in cell-cell communication lists:
- IL13RA2 (Interleukin-13 receptor subunit alpha-2): listed by Baccin 2019 (via LIANA), CellCall (via LIANA), CellChatDB (via LIANA), CellChatDB v2, CellPhoneDB (via LIANA), CellPhoneDB v5, CellTalkDB, ConnectomeDB2025, HPMR (via LIANA), ICELLNET (via LIANA), ICELLNET v2, LRdb, NicheNet v1, NicheNet v2, OmniPath ligrecextra, Pavlicev 2017, Qiao 2014, Ramilowski 2015, connectomeDB2020, iTALK; IL4 signalling; secreted signaling; KEGG: hsa04060; Signaling by Interleukin; ligand-receptor; Cytokine: type 1; secreted ligand; literature supported; stimulation; cytokine; PMID 26471366, 8663118, 12704343, 11003391, 20223216, 12401408, 15099563, 23972995, 14657224, 14610620, 23180781, 26755705, 12223527, 20184663, 9535722, 18250477, 26192618, 21097505, 22952195, 27629921, 11313257, 14985454, 18451175, 23331499
- IL13RA1 (Interleukin-13 receptor subunit alpha-1): listed by Baccin 2019 (via LIANA), CellCall (via LIANA), CellChatDB (via LIANA), CellChatDB v2, CellTalkDB, ConnectomeDB2025, EMBRACE (via LIANA), Guide to Pharmacology (via LIANA), HPMR (via LIANA), Kirouac 2010 (via LIANA), LRdb, NicheNet v1, NicheNet v2, OmniPath ligrecextra, Pavlicev 2017, Qiao 2014, Ramilowski 2015, connectomeDB2020, iTALK; IL4 signalling; secreted signaling; KEGG: hsa04060; secreted ligand; literature supported; stimulation; cytokine; PMID 12704343, 11278629, 21469115, 23124025, 23390297, 12401408, 24030977, 20223216, 15099563, 19833085, 8910586, 18243101, 14657224, 7521688, 17404308, 14610620, 23180781, 26755705, 20406969, 20510870, 18451175, 12223527, 10485906, 20184663, 9535722, 24091328, 18250477, 33961781, 7512720, 9013879, 11867689, 16243976, 26192618, 21097505, 27216177, 20856220, 11313257, 21115385, 16413922, 26554818, 7543512, 21840487, 17485448, 23331499
- IL4R (Interleukin-4 receptor subunit alpha): listed by Baccin 2019 (via LIANA), CellCall (via LIANA), CellTalkDB, ConnectomeDB2025, EMBRACE (via LIANA), Guide to Pharmacology (via LIANA), HPMR (via LIANA), LRdb, NicheNet v1, NicheNet v2, OmniPath ligrecextra, Pavlicev 2017, Qiao 2014, Ramilowski 2015, connectomeDB2020, iTALK; secreted ligand; literature supported; stimulation; cytokine; PMID 8920992, 12704343, 11709756, 18243101, 19880493, 33961781, 7721786, 22952195, 11313257, 8910586, 26554818
- IL2RG (Cytokine receptor common subunit gamma): listed by Baccin 2019 (via LIANA), CellCall (via LIANA), CellTalkDB, ConnectomeDB2025, LIANA consensus, NicheNet v1, NicheNet v2, OmniPath ligrecextra, Pavlicev 2017, Ramilowski 2015, connectomeDB2020, iTALK; secreted ligand; literature supported; cytokine; PMID 8920992
- IL13RA1+IL4R: listed by CellChatDB (via LIANA), CellPhoneDB v5, Cellinker (via LIANA), ICELLNET (via LIANA), ICELLNET v2, LIANA consensus, OmniPath ligrecextra; Signaling by Interleukin; ligand-receptor; Cytokine: type 1; PMID 9013879, 11278629, 12704343, 19586918
- IL13RA2+IL4R: listed by CellChatDB (via LIANA), Cellinker (via LIANA), LIANA consensus, OmniPath ligrecextra; PMID 11003391, 11709756, 12704343
- IL13+IL13RA1+IL4R: listed by CellPhoneDB (via LIANA), LIANA consensus, OmniPath ligrecextra
- TMEM219 (Insulin-like growth factor-binding protein 3 receptor): listed by CellPhoneDB (via LIANA), CellTalkDB, LIANA consensus; PMID 32103204
- A0A2R8YE73: listed by OmniPath ligrecextra
- IL4R+IL13RA1: listed by CellChatDB v2; IL4 signalling; secreted signaling; KEGG: hsa04060
- IL4R+IL13RA2: listed by CellChatDB v2; IL4 signalling; secreted signaling; KEGG: hsa04060
- VCAM1 (Vascular cell adhesion protein 1): listed by NicheNet v1; predicted